# hsa-miR-127-3p

Organism: Homo sapiens
Source: DIANA-TarBase

Experimentally supported targets (33):
- ADI1 (acireductone dioxygenase 1)
- AFF4 (ALF transcription elongation factor 4)
- AHNAK (AHNAK nucleoprotein)
- AKAP17A (A-kinase anchoring protein 17A)
- ANXA6 (annexin A6)
- ATP5F1EP2 (ATP synthase F1 subunit epsilon pseudogene 2)
- CSRP1 (cysteine and glycine rich protein 1)
- DHX30 (DExH-box helicase 30)
- FLNA (filamin A)
- FOXP1 (forkhead box P1)
- HNRNPK (heterogeneous nuclear ribonucleoprotein K)
- ITGA3 (integrin subunit alpha 3)
- KIF3B (kinesin family member 3B)
- KLF9 (KLF transcription factor 9)
- LMCD1 (LIM and cysteine rich domains 1)
- LMO7 (LIM domain 7)
- OGA (O-GlcNAcase)
- PABPC1 (poly(A) binding protein cytoplasmic 1)
- PRPF38A (pre-mRNA processing factor 38A)
- RAB14 (RAB14, member RAS oncogene family)
- RABEP1 (rabaptin, RAB GTPase binding effector protein 1)
- RPP25 (ribonuclease P/MRP subunit p25)
- SARS1 (seryl-tRNA synthetase 1)
- SEC23IP (SEC23 interacting protein)
- SEPTIN7 (septin 7)
- SERP1 (stress associated endoplasmic reticulum protein 1)
- SETX (senataxin)
- SF3A3 (splicing factor 3a subunit 3)
- SLC20A2 (solute carrier family 20 member 2)
- TAOK3 (TAO kinase 3)
- TBCE (tubulin folding cofactor E)
- VCPIP1 (valosin containing protein interacting protein 1)
- WNT2B (Wnt family member 2B)
